Reaction: GMP + oxidized coenzyme F420-0 + H(+) = 7,8-didemethyl-8-hydroxy-5-deazariboflavin + (2S)-lactyl-2-diphospho-5'-guanosine
Mass and charge balanced.
Compounds:
- GMP (MNXM1101285; chebi:58115), C10H12N5O8P, charge -2, SMILES NC1=NC2=C(N=CN2[C@@H]2O[C@H](COP(=O)([O-])[O-])[C@@H](O)[C@H]2O)C(=O)N1
- oxidized coenzyme F420-0 (MNXM1364203; chebi:59907), C19H19N3O12P, charge -3, SMILES C[C@H](OP(=O)([O-])OC[C@@H](O)[C@@H](O)[C@@H](O)CN1C2=CC(O)=CC=C2C=C2C(=O)[N-]C(=O)N=C21)C(=O)[O-]
- H(+) (MNXM1; mnx:PROTON), H, charge 1, SMILES [H+]
- 7,8-didemethyl-8-hydroxy-5-deazariboflavin (MNXM1364188; chebi:59904), C16H16N3O7, charge -1, SMILES O=C1N=C2C(=CC3=CC=C(O)C=C3N2C[C@H](O)[C@H](O)[C@H](O)CO)C(=O)[N-]1
- (2S)-lactyl-2-diphospho-5'-guanosine (MNXM2126; chebi:59435), C13H16N5O13P2, charge -3, SMILES C[C@H](OP(=O)([O-])OP(=O)([O-])OC[C@H]1O[C@@H](N2C=NC3=C2N=C(N)NC3=O)[C@H](O)[C@@H]1O)C(=O)[O-]

The same reaction in each source database:
- MetaCyc: L-lactyl-2-diphospho-5'-guanosine + 7,8-didemethyl-8-hydroxy-5-deazariboflavin => oxidized factor 420-0 + GMP + H+
- Rhea: (2S)-lactyl-2-diphospho-5'-guanosine + 7,8-didemethyl-8-hydroxy-5-deazariboflavin = oxidized coenzyme F420-0 + GMP + H(+)

Names: 2-phospho-L-lactate transferase
EC numbers: 2.7.8.28 (2-phospho-L-lactate transferase)
Source identifiers: MetaCyc RXN-21089, Rhea 63444
MetaNetX MNXR198807
